MNXR198132: reaction in the MetaNetX namespace

Reaction: 2-oxohex-3-enedioic acid (MNXM1371232) = 2 H(+) (MNXM1) + 4-oxalocrotonate (MNXM738769)
Mass and charge balanced.
Compounds:
- 2-oxohex-3-enedioic acid (MNXM1371232; chebi:64927), C6H6O5, charge 0, SMILES O=C(O)CC=CC(=O)C(=O)O
- H(+) (MNXM1; mnx:PROTON), H, charge 1, SMILES [H+]
- 4-oxalocrotonate (MNXM738769; metacycM:CPD-13337), C6H4O5, charge -2, SMILES O=C([O-])/C=C/CC(=O)C(=O)[O-]

The same reaction in each source database:
- ModelSEED rxn45602: (2Z,4E)-2-hydroxyhexa-2,4-dienedioate = 4-Oxalocrotonate
